MNXR120391: nitroarene dioxygenase

Reaction: nitrite + 4-chloro-3-methylcatechol + NAD(+) = NADH + 2-chloro-6-nitrotoluene + O2
Mass and charge balanced.
EC numbers: 1.14.12.23 (nitroarene dioxygenase)

The same reaction in each source database:
- MetaCyc RXN-16803: 2-chloro-6-nitrotoluene + dioxygen + NADH => 4-chloro-3-methylcatechol + nitrite + NAD+
- Rhea 57776: 2-chloro-6-nitrotoluene + NADH + O2 = 4-chloro-3-methylcatechol + nitrite + NAD(+)
- ModelSEED rxn44872: NADH + O2 + H+ + 2-chloro-6-nitrotoluene = NAD + Nitrite + 4-chloro-3-methylcatechol
